FGFR4 (Homo sapiens): relations recorded in PhosphoSitePlus

FGFR4 controls phosphorylation of GLO1 [PMID 34838714]; STK4 [PMID 17192257, 18707149, 19605366, 20007894, 20393185, 20562096 and 4 more].